Pathway: lipoprotein biosynthesis (signal peptide cleavage)
Organism: Rickettsia conorii (strain ATCC VR-613 / Malish 7)

Class: Protein modification

Member: Lipoprotein signal peptidase, gene lspA (RC0558), UniProt Q92I62, EC 3.4.23.36
  Release of signal peptides from bacterial membrane prolipoproteins. Hydrolyzes -Xaa-Yaa-Zaa-|-(S,diacylglyceryl)Cys-, in which Xaa is hydrophobic (preferably Leu), and Yaa (Ala or Ser) and Zaa (Gly or Ala) have small, neutral side chains.
  Location: Cell inner membrane; Multi-pass membrane protein
  Evidence for the pathway: by sequence model
